MNXR119758: phycoerythrocyanin alpha-cysteine-84 phycoviolobilin lyase/isomerase

Reaction: (2R,3E)-phycocyanobilin (MNXM1100591) + an apo-phycoerythrocyanin alpha-subunit (MNXM148912) = a [phycoerythrocyanin alpha-subunit]-Cys84-(15Z)-phycoviolobilin (MNXM1133802)
Mass and charge balanced.
Compounds:
- (2R,3E)-phycocyanobilin (MNXM1100591; metacycM:CPD-17222), C33H36N4O6, charge -2, SMILES C/C=C1C(=C/C2=C(C)C(CCC(=O)[O-])=C(/C=C3\N=C(/C=C4\NC(=O)C(CC)=C4C)C(C)=C3CCC(=O)[O-])N2)/NC(=O)[C@@H]/1C
- an apo-phycoerythrocyanin alpha-subunit (MNXM148912; metacycM:Apo-alpha-Phycoerythrocyanins), C3H5NOS*2, charge 0, SMILES [*]N[C@@H](CS)C([*])=O
- a [phycoerythrocyanin alpha-subunit]-Cys84-(15Z)-phycoviolobilin (MNXM1133802; metacycM:15-Z-alpha-Phycoerythrocyanins), C36H41N5O7S*2, charge -2, SMILES [*]N[C@@H](CSC(C)C1=C(C)C(=O)N[C@H]1CC1=C(C)C(CCC(=O)[O-])=C(/C=C2\N=C(/C=C3\NC(=O)C(CC)=C3C)C(C)=C2CCC(=O)[O-])N1)C([*])=O
EC numbers: 4.4.1.31 (phycoerythrocyanin alpha-cysteine-84 phycoviolobilin lyase/isomerase)

The same reaction in each source database:
- MetaCyc RXN-15988: a [phycoerythrocyanin alpha-subunit]-Cys84-(15Z)-phycoviolobilin <= an apo-phycoerythrocyanin alpha-subunit + (2R,3E)-phycocyanobilin
